PD 161570
Rattus norvegicus, Comparative Toxicogenomics Database, MeSH C107527

Interactions in context:
- PD 161570 inhibits the reaction [FGFR1 protein results in increased phosphorylation of FGFR1 protein] (PMID 12805413)
